Nitrogen metabolism in Pseudarthrobacter chlorophenolicus (strain ATCC 700700 / DSM 12829 / CIP 107037 / JCM 12360 / KCTC 9906 / NCIMB 13794 / A6) (Arthrobacter chlorophenolicus)

Class: Nitrogen metabolism

Member: Peroxynitrite isomerase, gene Achl_2721, UniProt B8HD40, EC 5.99.-.-
  peroxynitrite => nitrate [RHEA:63116]
  Cofactors: heme b
  Function: Heme-binding protein able to scavenge peroxynitrite and to protect free L-tyrosine against peroxynitrite-mediated nitration, by acting as a peroxynitrite isomerase that converts peroxynitrite to nitrate. Therefore, this protein likely plays a role in peroxynitrite sensing and in the detoxification of reactive nitrogen and oxygen species (RNS and ROS, respectively). Is able to bind nitric oxide (NO) in vitro, but may act as a sensor of peroxynitrite levels in vivo.
  Evidence for the pathway: by sequence model
